Ewings sarcoma
Organism: Homo sapiens
Source: DisGeNet, disease

Members (8):
1. CIZ1, EGR2, ERG, ETV1, ETV4, EWSR1, FLI1, STAG2